Compound: OA-6129 C
KEGG compound C20814

## Properties
Formula: C20H31N3O11S2
Exact mass: 553.1400
Mol weight: 553.61

## Reactions
3'-Phosphoadenylyl sulfate + OA-6129 B1 <=> Adenosine 3',5'-bisphosphate + OA-6129 C (R10751, EC 2.8.2.-)
OA-6129 C + H2O <=> Deacetylepithienamycin F + Pantothenate (R10752, EC 3.5.1.-)

## Pathways
Carbapenem biosynthesis (map00332)
Biosynthesis of secondary metabolites (map01110)

## Cross-references
CAS: 82475-09-0
PubChem: 254741280
